Organism: Rattus norvegicus
Source: CORUM
Purification: far western blotting
Reference: PMID 10336434

Subunits (3):
- Snap25 (synaptosome associated protein 25): Synaptosomal-associated protein 25
- Stx3 (syntaxin 3): Syntaxin-3
- Vamp8 (vesicle-associated membrane protein 8): Vesicle-associated membrane protein 8

Complex: SNARE complex (Stx3, Snap25, Vamp8)
SNARE (N-ethylmaleimide-sensitive factor attachment protein receptor) complexes are responsible for membrane fusion in the secretory pathway.
Functions: vesicle fusion; synaptic vesicle transport; synaptic vesicle exocytosis
